DEGs related to synthesis pathway of chalcone and anthocyanin
Gene Expressing and sRNA Sequencing Show That Gene Differentiation Associates with a Yellow Acer palmatum Mutant Leaf in Different Light Conditions. Shu-Shun Li, et al. Biomed Res Int. 2015;2015:843470. PMC4692996, Figure 4

DEGs related to synthesis pathway of chalcone and anthocyanin. CHS: chalcone synthase; CHI: chalcone isomerase; F3H: flavonone 3-hydroxylase; F3′H: flavonoid 3′-hydroxylase; F3′5′H: flavonoid 3′,5′-hydroxylase; DFR: dihydroflavonol 4-reductase; ANS: anthocyanidin synthase; FLS: flavonol synthase; FNS: flavone synthase; THC4′GT: tetrahydroxychalcone 4′-glucosyltransferase; AS: aureusidin synthase; GT: glucosyltransferase; AT: acyltransferase; and MT: methyltransferase. The DEGs in red and blue indicate them being upregulated and downregulated, respectively.
